Gsdma3 (MGI:MGI:3044668)
Organism: Mus musculus
Type: Gene Ontology causal activity model

Annotated activities:
- Gsdma3 acts causally upstream of or within skin development [mutant phenotype: PMID 9434940]
- Gsdma3 acts causally upstream of or within positive regulation of apoptotic process (occurs in coat hair follicle) [mutant phenotype: PMID 21805153]
- Gsdma3 acts causally upstream of or within negative regulation of timing of anagen (occurs in hair follicle) [direct assay: PMID 25860385]
- Gsdma3 acts causally upstream of or within avascular cornea development in camera-type eye [mutant phenotype: PMID 9617549]
- Gsdma3 acts causally upstream of or within negative regulation of canonical Wnt signaling pathway (occurs in hair follicle) [mutant phenotype: PMID 25860385]
- Gsdma3 acts causally upstream of or within hair cycle [mutant phenotype: PMID 12164921]
- Gsdma3 acts causally upstream of or within hair follicle morphogenesis [mutant phenotype: PMID 15475261]
- Gsdma3 acts causally upstream of or within anagen [mutant phenotype: PMID 17572385]
- Gsdma3 acts causally upstream of or within sebaceous gland cell differentiation [mutant phenotype: PMID 15737203]
- Gsdma3 acts causally upstream of or within somatic stem cell population maintenance (occurs in hair follicle; acts on population of keratinocyte stem cell) [mutant phenotype: PMID 22155111]
- Gsdma3 acts causally upstream of or within catagen [mutant phenotype: PMID 21805153]
- Gsdma3 acts causally upstream of or within hair follicle development [mutant phenotype: PMID 9434940]
- Gsdma3 acts causally upstream of or within positive regulation of extrinsic apoptotic signaling pathway [direct assay: PMID 22585037]
Other statements:
- Gsdma3 (located in nucleus (part of hair root sheath)) [direct assay: PMID 25860385]